# BRCA1 (BRCA1 DNA repair associated)

Organism: Homo sapiens
Source: CollecTRI
Content: signed transcription factor to target gene interactions collected from curated and text-mined resources

Activated targets (24):
- NOS3 (nitric oxide synthase 3): GOA; PMID 23415688
- DDB2 (damage specific DNA binding protein 2): TRRUST; PMID 12170778
- DDIT3 (DNA damage inducible transcript 3): TRRUST; PMID 21700680
- STAT2 (signal transducer and activator of transcription 2): TRRUST; PMID 17374731
- GADD45A (growth arrest and DNA damage inducible alpha): TRRUST; PMID 10962562, 11777930, 12647291, 17428466, 18025037, 18350249
- MAD2L1 (mitotic arrest deficient 2 like 1): TRRUST; PMID 15563594
- FST (follistatin): TRRUST; PMID 22685544
- NTHL1 (nth like DNA glycosylase 1): NTNU curated; PMID 20185827
- ESR1 (estrogen receptor 1): NTNU curated, TRRUST; PMID 18000219, 20060929
- S100A2 (S100 calcium binding protein A2): NTNU curated, TRRUST; PMID 24556685
- CDKN1B (cyclin dependent kinase inhibitor 1B): NTNU curated, SIGNOR, TRRUST; PMID 16331276, 18025037
- STAT1 (signal transducer and activator of transcription 1): TRRUST; PMID 17374731
- CYP19A1 (cytochrome P450 family 19 subfamily A member 1): HTRI, NTNU curated, TRRUST; PMID 16940443, 19445691, 21087664, 22787115
- IRF7 (interferon regulatory factor 7): TRRUST; PMID 17374731
- ASPM (assembly factor for spindle microtubules): TRRUST; PMID 16123590
- CDKN1A (cyclin dependent kinase inhibitor 1A): TRRUST; PMID 10196224, 11394910, 12647291, 16735508, 18025037, 21245169, 9926942
- VEGFA (vascular endothelial growth factor A): TRRUST; PMID 16543242
- ATM (ATM serine/threonine kinase): SIGNOR, TRRUST; PMID 22832221
- RNASEL (ribonuclease L): SIGNOR, TRRUST; PMID 15940267
- IRF9 (interferon regulatory factor 9): TRRUST; PMID 12212615
- MDM2 (MDM2 proto-oncogene): TRRUST; PMID 11256609
- EP300 (EP300 lysine acetyltransferase): TRRUST; PMID 11405179, 11782371
- IFNA1 (interferon alpha 1): TRRUST; PMID 17374731
- SIRT1 (sirtuin 1): TRRUST; PMID 18851829, 20160719, 21407215, 9000507

Repressed targets (16):
- CXCL1 (C-X-C motif chemokine ligand 1): TRRUST; PMID 22120723
- HMGA2 (high mobility group AT-hook 2): TRRUST; PMID 20007691
- IGF1 (insulin like growth factor 1): TRRUST; PMID 18045956
- BRCA1 (BRCA1 DNA repair associated): TFactS; PMID 20068145
- E2F6 (E2F transcription factor 6): TRRUST; PMID 17096023
- AREG (amphiregulin): TRRUST; PMID 20103632
- HSPA5 (heat shock protein family A (Hsp70) member 5): SIGNOR, TRRUST; PMID 18776923
- HNRNPA2B1 (heterogeneous nuclear ribonucleoprotein A2/B1): TRRUST; PMID 21099359
- BARD1 (BRCA1 associated RING domain 1): TFactS; PMID 20068145
- EGFR (epidermal growth factor receptor): TRRUST; PMID 21396117
- FOXC2 (forkhead box C2): SIGNOR, TRRUST; PMID 22120723
- CTSD (cathepsin D): SIGNOR, TRRUST; PMID 11244506
- CDH3 (cadherin 3): TRRUST; PMID 19882246, 22120723
- TFF1 (trefoil factor 1): SIGNOR, TRRUST; PMID 11244506
- FOXC1 (forkhead box C1): NTNU curated, TRRUST; PMID 22120723
- KHSRP (KH-type splicing regulatory protein): TRRUST; PMID 21099359

Targets with no sign in the literature, counted as activated by default (21):
- BRCA2 (BRCA2 DNA repair associated): TRRUST; PMID 11405179
- CYP1B1 (cytochrome P450 family 1 subfamily B member 1): HTRI, TRRUST; PMID 16567799
- FOS (Fos proto-oncogene, AP-1 transcription factor subunit): TRRUST; PMID 11313879
- XPC (XPC complex subunit, DNA damage recognition and repair factor): TRRUST; PMID 12647291
- STAT3 (signal transducer and activator of transcription 3): TRRUST; PMID 11163768
- JAK1 (Janus kinase 1): TRRUST; PMID 11163768
- KRT5 (keratin 5): TRRUST; PMID 16241993, 19882246
- MYC (MYC proto-oncogene, bHLH transcription factor): TRRUST; PMID 12032322, 12646176
- CCNB1 (cyclin B1): TRRUST; PMID 12647291
- CCND1 (cyclin D1): TRRUST; PMID 12032322
- CASR (calcium sensing receptor): TRRUST; PMID 21296416
- TP63 (tumor protein p63): TRRUST; PMID 16241993
- MDC1 (mediator of DNA damage checkpoint 1): TRRUST; PMID 22942284
- JAK2 (Janus kinase 2): TRRUST; PMID 11163768
- KRT17 (keratin 17): TRRUST; PMID 19882246
- HIF1A (hypoxia inducible factor 1 subunit alpha): TRRUST; PMID 16543242
- BACH1 (BTB domain and CNC homolog 1): TRRUST; PMID 14576433
- IGF1R (insulin like growth factor 1 receptor): TRRUST; PMID 11001824, 19223505
- CYP1A1 (cytochrome P450 family 1 subfamily A member 1): HTRI, TRRUST; PMID 16567799
- KRT18 (keratin 18): TRRUST; PMID 15831101
- EGR1 (early growth response 1): TRRUST; PMID 20103632
